MIBiG BGC0003323: Fuscoatroside

Organism: Humicola fuscoatra NRRL 22980 (NCBI taxon 112175)
Biosynthetic class: terpene, Triterpene (synthases or cyclases fsoA)
Locus: OR962264, positions 1-17602. Evidence linking the locus to the compound: Heterologous expression [doi:10.1021/jacs.4c02415]
Annotation: completeness complete, quality questionable.

Compounds
- Fuscoatroside: C38H62O10, 678.4343 Da; SMILES CC(=O)O[C@@H]1C[C@]2(C)C3=C(CC[C@H]2C(C)(C)[C@H]1O[C@@H]1O[C@H](CO)[C@@H](O)[C@H](O)[C@H]1O)[C@@]1(C)CC[C@](C)([C@H](C)C(C)C)[C@@H](C(=O)O)[C@]1(C)CC3; bioactivity: Antifungal (tested, not observed); structure evidence: NMR [doi:10.1021/jacs.4c02415]; database ids pubchem:11146813

Enzyme order: fsoA,fsoD,fsoE,fsoF => fuscoatroside (CC(C)[C@@H](C)[C@@]1(C)CC[C@]2(C)C3=C([C@](C[C@@H](OC(C)=O)C(OC4O[C@H](CO)[C@@H](O)[C@H](O)[C@H]4O)C5(C)C)(C)[C@@]5([H])CC3)CC[C@@]2(C)[C@@H]1C(O)=O) [doi:10.1021/jacs.4c02415]

Annotated genes
- fsoA (XAF84278.1): Terpene cyclase-Glycosyltransferase
- fsoB (XAF84282.1): Cytochrome P450
- fsoC (XAF84277.1): Glucose oxidase
- fsoD (XAF84279.1): Cytochrome P450
- fsoE (XAF84280.1): Cytochrome P450
- fsoF (XAF84281.1): Acetyltransferase

References: doi:10.1021/jacs.4c02415